Organism: Homo sapiens

Regulation collected from pathway and interaction resources:
SCYL1 (N-terminal kinase-like protein) acts on [this gene product] [HINT, HPRD, PhosphoPoint; PMID 30631079, 12783284]
AR (Androgen receptor) regulates transcription of [this gene product] [HTRIdb; PMID 20610535]
Binding partners, no direction known: RCHY1 [HINT, HPRD, Lit-BM-17; PMID 15781263, 20452352, 21988832]

Intercellular roles and location: intracellular

Target: GORAB
Identifier: Q5T7V8
Protein name: RAB6-interacting golgin